Organism: Pseudomonas aeruginosa PAO1
Location: Cytoplasmic Membrane
General function: transmembrane transport

Protein: probable major facilitator superfamily (MFS) transporter probable MFS transporter (PA1313)